Metabolic map of HIF-target genes
An integrative genomics approach identifies Hypoxia Inducible Factor-1 (HIF-1)-target genes that form the core response to hypoxia. Yair Benita, et al. Nucleic Acids Res. 2009 Aug;37(14):4587-4602. PMC2724271, F4

(A) Metabolic map of HIF-target genes. The KEGG pathway database was employed to map 81 HIF-target genes defined as the core response to hypoxia to pathways. Metabolism related processes are shown here (black objects) and those over-represented with a P < 0.05 are shown with a dotted white frame. Upregulated genes are shown as red nodes while downregulated genes as green nodes. Previously identified HIF-1-target genes are indicated by a diamond shape. (B) Mitochondrial map. Genes within the top 200 predicted HIF targets that localize to the mitochondria were mapped according to their functional annotation. Upregulated genes are shown as red nodes and downregulated as green nodes. Genes indicated in bold responded to hypoxia in at least three cell types. Dotted lines from iron–sulfur protein assembly and repair illustrate a few of the iron–sulfur proteins that are key to mitochondrial function, such as NADH dehydrogenase. (C) Graphical representation of protein-protein interaction network and Reactome pathways (D) enrichment for previously validated HIF-1 targets (red) and novel predicted targets (yellow). Only proteins/pathways that were significantly enriched (P < 0.05) are shown. See Supplementary Table S6 for analysis details.

Automatic matches of the figure's words to Homo sapiens gene names (unchecked): GYS1, CAD, P4HA1, P4HA2, FH, GAPDH, LDHA, PGK1, ALDOC, MIF, PPME1, VDAC1, CYCS, TMEM70, ALDH4A1, ISCU, ABCF2, MRPL4, FAM162A, BNIP3, SLC25A28, MRPS12, GAST, CP, PTGS2, FECH, VEGFA, PLD2, PSMD4, BTAF1, RBPJ, PFKL, TAOK2, ALDOA, ENO1, NPAT, LAP, TGM2, ANXA1, CUL2, TFRC, VIM, CTSD, RARA, NR3C1, HK2, IDE, KRT19, PFKFB3, CCNG2, IGF2, ITGB2, CD99, KPNB1, XPO1, RANGAP1, NF2, CXCR4, TERT, NPM1, TPI1, TGFB3, GPI, PDGFA, SERPINE1, MMP2, SLC16A10, EN1, IGFBP2, ARHGEF1, TF, IGFBP3, HK1, PGAM1, PLAUR
Automatic matches of the figure's words to Mus musculus gene names (unchecked): Gys1, Cad, P4ha1, P4ha2, fh, Gapdh, Ldha, Pgk1, Aldoc, Mif, Ppme1, Vdac1, Cycs, Tmem70, Aldh4a1, Iscu, Abcf2, Mrpl4, Fam162a, Bnip3, Slc25a28, Mrps12, Gast, Cp, Ptgs2, Fech, Vegfa, Pld2, Psmd4, Btaf1, Rbpj, Pfkl, Taok2, Aldoa, Eno1, Npat, Tgm2, Anxa1, Cul2, Tfrc, Vim, Ctsd, Rara, Nr3c1, Hk2, Ide, Krt19, Pfkfb3, Ccng2, Igf2, Itgb2, Cd99, Kpnb1, Xpo1, Rangap1, Nf2, Cxcr4, Tert, Npm1, hf, Tpi1, Tgfb3, Pdgfa, Serpine1, Mmp2, Slc16a10, En1, Igfbp2, Arhgef1, Igfbp3, Hk1, Pgam1, Plaur
